Organism: Saccharomyces cerevisiae S288C
Source: YHTP2008, clusters from affinity purification and mass spectrometry

Subunits:
CPA1
CPA2
URA2

Related known complex: Arginine-specific carbamoylphosphate synthase

Complex: High-throughput cluster 153